A drug

Properties
Formula: C18H20FN3O4. xHCl

Efficacy
Antibacterial, Nucleic acid biosynthesis inhibitor

Targets
DNA gyrase
topoisomerase IV

Metabolism
Enzyme: CYP3A4

Interactions
Drug interaction

Class
Antibacterial
DG01550  Quinolone
DG01549  Fluoroquinolone
Metabolizing enzyme substrate
DG01633  CYP3A/CYP3A4 substrate
DG02913  CYP3A4 substrate

Name of this drug: Ofloxacin hydrochloride
KEGG drug D08291
Also called: Tarivid (TN)

Classification
Anatomical Therapeutic Chemical (ATC) classification > J ANTIINFECTIVES FOR SYSTEMIC USE > J01 ANTIBACTERIALS FOR SYSTEMIC USE > J01M QUINOLONE ANTIBACTERIALS > J01MA Fluoroquinolones > J01MA01 Ofloxacin
Anatomical Therapeutic Chemical (ATC) classification > S SENSORY ORGANS > S01 OPHTHALMOLOGICALS > S01A ANTIINFECTIVES > S01AE Fluoroquinolones > S01AE01 Ofloxacin
Anatomical Therapeutic Chemical (ATC) classification > S SENSORY ORGANS > S02 OTOLOGICALS > S02A ANTIINFECTIVES > S02AA Antiinfectives > S02AA16 Ofloxacin
Drug groups > Antibacterial > DG01550  Quinolone > DG01549  Fluoroquinolone > DG00616  Ofloxacin
Drug groups > Metabolizing enzyme substrate > DG01633  CYP3A/CYP3A4 substrate > DG02913  CYP3A4 substrate > DG00616  Ofloxacin
Antimicrobials > Antibacterials > Nucleic acid synthesis inhibitor > Fluoroquinolone
Drug metabolizing enzymes and transporters [br08309.html] > Drug metabolizing enzymes

Comment
ATC code: J01MA01 S01AE01 S02AA16
Chemical structure group: DG00616
Product (DG00616): D00453<JP/US>

Cross-references
CAS: 118120-51-7
PubChem: 96024978
LigandBox: D08291
